Lipid Biosynthesis (Tetraethers) in Methanothermobacter thermautotrophicus str. Delta H
Subsystem of Casini2022 - genome scale metabolic model (iMTD22IC) of Methanothermobacter thermautotrophicus Delta H (BioModels MODEL2211290001), a genome-scale metabolic model of Methanothermobacter thermautotrophicus str. Delta H. It holds 9 reactions.

reaction | equation | compartment | EC | gene rule | PMID
CARS: Caldarchaeol synthesis | 2 saturated dephosphorylated archaeol (sat archaeol, core archaeol), and de-CMPed (just an OH group) ⇌ Caldarchaeol, dibiphytanyldiglyceroltetraether, core GDGT + 2 H2, dihydrogen | cytosol | - | - | -
GCARS: alpha-D-glucosylcaldarchaeol (G-GDGT) synthesis | saturated dephosphorylated archaeol (sat archaeol, core archaeol), and de-CMPed (just an OH group) + monoglucosylarchaeol (MGA), G-AR ⇌ alpha-D-glucosylcaldarchaeol, monoglucosyl-caldarchaeol, G-GDGT + 2 H2, dihydrogen | cytosol | - | - | -
2GCARS: Gentiobiosyl-caldarchaeol (2G-GDGT) synthesis | saturated dephosphorylated archaeol (sat archaeol, core archaeol), and de-CMPed (just an OH group) + Diglucosylarchaeol (DGA), 2G-AR ⇌ Gentiobiosyl-caldarchaeol, 2G-GDGT + 2 H2, dihydrogen | cytosol | - | - | -
PECARS: (saturated) sn-Caldarchaeo-1-phosphoethanolamine (PE-GDGT) synthesis | saturated dephosphorylated archaeol (sat archaeol, core archaeol), and de-CMPed (just an OH group) + saturated archaetidylethanolamine (PE) PE-AR ⇌ sn-Caldarchaeo-1-phosphoethanolamine (PE-GDGT) + 2 H2, dihydrogen | cytosol | - | - | -
2PECARS: 2x sn-Caldarchaeo-1-phosphoethanolamine (PE PE-GDGT) synthesis | 2 saturated archaetidylethanolamine (PE) PE-AR ⇌ 2x sn-Caldarchaeo-1-phosphoethanolamine (PE PE-GDGT) + 2 H2, dihydrogen | cytosol | - | - | -
PICARS: saturated archaetidylinositol and archaeol, PI-GDGT synthesis | saturated archaetidylinositol, 2,3-O-phytanyl-sn-glycero-1-phospho-myo-inositol, (PI saturated) + saturated dephosphorylated archaeol (sat archaeol, core archaeol), and de-CMPed (just an OH group) ⇌ saturated archaetidylinositol and archaeol, PI-GDGT + 2 H2, dihydrogen | cytosol | - | - | -
2GPICARS: saturated archaetidylinositol and Diglucosylarchaeol (DGA) synthesis | saturated archaetidylinositol, 2,3-O-phytanyl-sn-glycero-1-phospho-myo-inositol, (PI saturated) + Diglucosylarchaeol (DGA), 2G-AR ⇌ saturated archaetidylinositol and Diglucosylarchaeol (DGA), 2G PI + 2 H2, dihydrogen | cytosol | - | - | -
GPECARS: monoglucosylarchaeol (MGA) and saturated archaetidylethanolamine (PE) synthesis | saturated archaetidylethanolamine (PE) PE-AR + monoglucosylarchaeol (MGA), G-AR ⇌ monoglucosylarchaeol (MGA) and saturated archaetidylethanolamine (PE) + H2, dihydrogen | cytosol | - | - | -
2GPECARS: Diglucosylarchaeol (DGA) and saturated archaetidylethanolamine (PE) synthesis | Diglucosylarchaeol (DGA), 2G-AR + saturated archaetidylethanolamine (PE) PE-AR ⇌ Diglucosylarchaeol (DGA) and saturated archaetidylethanolamine (PE), 2G PE (GDGT) + H2, dihydrogen | cytosol | - | - | -